glucosaminyl-alpha1,3-N,N'-diacetylbacillosaminyl-alpha1-diphospho-di-trans,octa-cis-undecaprenol (cpd24279) in ModelSEED biochemistry

formula C71H116N2O16P2, charge -2, mass 1316.0; SMILES CC(=O)N[C@H]1[C@@H](OP(=O)([O-])OP(=O)([O-])OC/C=C(/C)CC/C=C(/C)CC/C=C(/C)CC/C=C(/C)CC/C=C(/C)CC/C=C(/C)CC/C=C(/C)CC/C=C(\C)CC/C=C(\C)CC/C=C(\C)CCC=C(C)C)O[C@H](C)[C@@H](NC(C)=O)[C@@H]1O[C@H]1O[C@H](CO)[C@@H](O)[C@H](O)[C@H]1O; InChIKey ZFCXXZJITFLNKV-HJVXFRPISA-L

Synonyms: alpha-D-glucosyl-(1->3)-N,N'-diacetyl-alpha-D-bacillosaminyl-diphospho-di-trans,octa-cis-undecaprenol

MetaCyc CPD-14297

Formed in:
- UDP-glucose + N,N'-diacetylbacillosaminyl-alpha1-diphospho-di-trans,octa-cis-undecaprenol <=> UDP + H+ + glucosaminyl-alpha1,3-N,N'-diacetylbacillosaminyl-alpha1-diphospho-di-trans,octa-cis-undecaprenol (rxn23575, EC 2.4.1.-)
- H2O [inside] + ATP [inside] + glucosaminyl-alpha1,3-N,N'-diacetylbacillosaminyl-alpha1-diphospho-di-trans,octa-cis-undecaprenol [inside] => ADP [inside] + Phosphate [inside] + H+ [inside] + glucosaminyl-alpha1,3-N,N'-diacetylbacillosaminyl-alpha1-diphospho-di-trans,octa-cis-undecaprenol [outside] (rxn59264)
Consumed in:
- glucosaminyl-alpha1,3-N,N'-diacetylbacillosaminyl-alpha1-diphospho-di-trans,octa-cis-undecaprenol + Protein-L-serines <=> H+ + Bactoprenyl diphosphate + Protein-disaccharide-L-ser (rxn23577, EC 2.4.1.-)